WZ4003
Mus musculus, Comparative Toxicogenomics Database, MeSH C586755

Effects on cell and tissue processes:
- WZ4003 results in decreased cell migration, in Embryo, Mammalian, Fibroblasts (PMID 24171924)
- WZ4003 results in decreased cell population proliferation, in Embryo, Mammalian, Fibroblasts (PMID 24171924)
